C1b-C4a:*-*:C5a+O1a-C1c+O4a; C5a-C1c:*-*:C1b+C1y+O5a-C4a+C1y+O1a
KEGG reaction class RC01092 (atom-type changes at the reaction centre, the different atoms and the matched atoms)

[Substrate-product pairs]
* 11-Deoxycorticosterone / 20-Hydroxy-3-oxopregn-4-en-21-al

[Reactions]
* 11-Deoxycorticosterone <=> 20-Hydroxy-3-oxopregn-4-en-21-al (R04165)
